# cis-aconitate porin OpdH cis-aconitate porin OpdH (opdH, PA0755); also called opdH

Organism: Pseudomonas aeruginosa PAO1
Location: Outer Membrane
General function: transport
Specific function: porin activity